Virtual Cell model, repository virtualcell/vcdb: Solver Suite 5.2

cloned from 'Solver Suite 5.2' owned by user frm
cloned from 'Solver Suite 5.1 (BETA2)' owned by user schaff
cloned from 'Solver Suite test_with_estimation' owned by user frm
cloned from 'Solver Suite beta' owned by user anu
cloned from 'Solver Suite' owned by user schaff
cloned from 'Site visit ' owned by user les

Compartments: EC; nuc; cyt; pm; nm

Species
- RanC_nuc [nuc]: initial 0.00045
- RanC_cyt [cyt]: initial 0
- Ran_cyt [cyt]: initial 0
- C_cyt [cyt]: initial 0

Reactions
1. r0: RanC_cyt [cyt] <=> Ran_cyt [cyt] + C_cyt [cyt]
   rate = ((Kf * RanC_cyt) - ((Kr * Ran_cyt) * C_cyt))
   with Kf = 1 s-1, Kr = 1000 s-1.uM-1
   in cyt
2. flux0
   modifiers: RanC_cyt [cyt], RanC_nuc [nuc]
   rate = (kfl * (RanC_cyt - RanC_nuc))
   with kfl = 2 um.s-1
   in nm